Regulation of TCF7 by hsa-miR-20b-5p and hsa-miR-17-5p in a thyroid cancer pathway
MicroRNA Expression Profiling Altered by Variant Dosage of Radiation Exposure. Kuei-Fang Lee, et al. Biomed Res Int. 2014;2014:456323. PMC4182081, F4

Possible Homo sapiens genes, matched automatically to the figure's text: BRAF, RET, TPR, CTNNB1, MYC
Possible Mus musculus genes, matched automatically to the figure's text: ras, Braf, Ret, Tpr, T2, Tfg, Ctnnb1, Myc, di
